IMP biosynthesis via salvage pathway in Enterococcus faecalis (strain ATCC 700802 / V583)

Class: Purine metabolism

Sub-pathway: IMP from hypoxanthine
Step 1 of 1: Hypoxanthine-guanine phosphoribosyltransferase, gene hpt (EF_0264), UniProt Q839B2, EC 2.4.2.8
  hypoxanthine + 5-phospho-alpha-D-ribose 1-diphosphate => IMP + diphosphate [RHEA:17973]
  guanine + 5-phospho-alpha-D-ribose 1-diphosphate => GMP + diphosphate [RHEA:25424]
  Cofactors: Mg(2+)
  Location: Cytoplasm
  Function: Purine salvage pathway enzyme that catalyzes the transfer of the ribosyl-5-phosphate group from 5-phospho-alpha-D-ribose 1-diphosphate (PRPP) to the N9 position of the 6-oxopurines hypoxanthine and guanine to form the corresponding ribonucleotides IMP (inosine 5'-monophosphate) and GMP (guanosine 5'-monophosphate), with the release of PPi.
  Evidence for the pathway: by similarity
